Network: HSV UL41/UL13 to IFN signaling pathway
KEGG network element N00576, Homo sapiens
Type: Pathogen

[Definition]
(UL41,UL13) -> SOCS3 -| JAK1

[Steps]
Step 1: (UL41,UL13) activates SOCS3.
Step 2: SOCS3 inhibits JAK1.

[Perturbants]
* K19447 (UL41)  UL41; Simplexvirus virion host shutoff protein
* K19440 (UL13)  UL13; Simplexvirus serine/threonine-protein kinase UL13

[Genes]
* SOCS3; suppressor of cytokine signaling 3 (GeneID 9021)
* JAK1; Janus kinase 1 (GeneID 3716)

[Network maps]
* Herpes simplex virus 1 (HSV-1) (nt06168)

[Pathways]
* Herpes simplex virus 1 infection (hsa05168)

[Diseases]
* Herpes simplex virus infection (H00365)

[References]
* Yokota S et al. Induction of suppressor of cytokine signaling-3 by herpes simplex virus type 1 contributes to inhibition of the interferon signaling pathway. J Virol 78:6282-6 (2004) doi:10.1128/JVI.78.12.6282-6286.2004
